Ortholog: two-component system, OmpR family, response regulator PhoP
KEGG ortholog K07660
Symbol: phoP

Pathways
- Cationic antimicrobial peptide (CAMP) resistance (map01503)
- Two-component system (map02020)

Modules
- Cationic antimicrobial peptide (CAMP) resistance, protease PgtE (M00744)

Functional classification
- KEGG Orthology (KO) > Brite Hierarchies > Protein families: signaling and cellular processes > Two-component system
- KEGG Orthology (KO) > Brite Hierarchies > Protein families: signaling and cellular processes > Antimicrobial resistance genes
- Two-component system > OmpR family > PhoQ-PhoP (magnesium transport)
- Antimicrobial resistance genes > Gene sets > CAMP resistance modules > Cationic antimicrobial peptide (CAMP) resistance, protease PgtE

Genes in model organisms
- Escherichia coli K-12 MG1655: phoP
- Pseudomonas aeruginosa PAO1: phoP

Cross-references
- COG: COG0745
- GO: 0000156

References
- Kato A et al. Molecular characterization of the PhoP-PhoQ two-component system in Escherichia coli K-12: identification of extracellular Mg2+-responsive promoters. J Bacteriol 181:5516-20 (1999) doi:10.1128/JB.181.17.5516-5520.1999
